MNXR129513: glucan 1,4-alpha-glucosidase

Reaction: alpha-maltotriose (MNXM1104527) + H2O (WATER) = D-maltose (MNXM1106000) + beta-D-glucose (MNXM1364060)
Mass and charge balanced.
EC numbers: 3.2.1.3 (glucan 1,4-alpha-glucosidase)

The same reaction in each source database:
- SABIO-RK 10204: H2O + Maltotriose = beta-D-Glucose + Maltose
